rbp4, retinol binding protein 4, plasma (Danio rerio)
=====================================================

Lipid-related gene in the LIPID MAPS Proteome Database (LMP011460). Gene ID 30077. UniProt Q9PT95.

Synonyms: rbp; zgc:86911; wu:fb58d04; wu:fb72b04
Similarity: Belongs to the calycin superfamily. Lipocalin family.
GO function: retinoid binding (IEA); transporter activity (IEA)
GO process: liver development (IMP); response to retinoic acid (IDA)
GO component: extracellular region (IEA)
Domains: Calycin; Calycin-like; Lipocalin family conserved site; Lipocalin, ApoD type; Lipocalin/cytosolic fatty-acid binding domain; Retinol binding protein/Purpurin